Reaction: beta-D-glucose 6-phosphate (MNXM1105856) + D-lysine (MNXM1364269) = N(6)-(6-phospho-D-fructosyl)-L-lysine (MNXM1924) + H2O (WATER)
Mass and charge balanced.

The same reaction in each source database:
- ModelSEED: H2O + Fructoselysine 6-phosphate = D-Lysine + beta-D-Glucose 6-phosphate

Names: R08125
EC numbers: 3.5.-.-
Source identifiers: ModelSEED rxn15724
MetaNetX MNXR173553
